Organism: Lactococcus lactis subsp. lactis Il1403
Source: RegPrecise 3
Regulator type: Transcription factor
Regulation mode: repressor
Size: 7 genes in 3 operons
Method: comparative genomics reconstruction; positions are relative to the first gene's start codon

Regulated operons:
- fabD-fabG-fabF-accB-fabZ. Site: AGTTCTATTTTCAAAAT at -208 (score 4.2). Genes: fabD (L0184): Malonyl CoA-acyl carrier protein transacylase (EC 2.3.1.39); fabG (L0185): 3-oxoacyl-[acyl-carrier protein] reductase (EC 1.1.1.100); fabF (L0186): 3-oxoacyl-[acyl-carrier-protein] synthase, KASII (EC 2.3.1.41); accB (L0187): Biotin carboxyl carrier protein of acetyl-CoA carboxylase (EC 6.4.1.2); fabZ (L0188): (3R)-hydroxymyristoyl-[acyl carrier protein] dehydratase (EC 4.2.1.-).
- fabZ. Site: GTTTTGTATATCAAAAT at -132 (score 4.2). Genes: fabZ (L160425): (3R)-hydroxymyristoyl-[acyl carrier protein] dehydratase (EC 4.2.1.-).
- fabI. Site: ATTTTGATATACAAAAC at -160 (score 4.1). Genes: fabI (L161132): Enoyl-[acyl-carrier-protein] reductase [NADH] (EC 1.3.1.9).

Regulon: FabT regulon
Biological process: Fatty acid biosynthesis
Effector: Long-chain acyl-ACP
Regulator family: MarR
Regulator locus tag: L180805
Regulog: FabT - Streptococcaceae
